Target: ADGRB2
Organism: Homo sapiens
Identifier: O60241
Protein name: Adhesion G protein-coupled receptor B2

Regulation collected from pathway and interaction resources:
1. TAX1BP3 (Tax1-binding protein 3) acts on ADGRB2 [CellChatDB, CellPhoneDB, ICELLNET; PMID 31462748, 21787750]
2. SHANK1 (SH3 and multiple ankyrin repeat domains protein 1) acts on ADGRB2 [CellTalkDB, DOMINO, Fantom5, HPRD, Ramilowski2015, SPIKE, iTALK; PMID 10964907]
3. AR (Androgen receptor) regulates transcription of ADGRB2 [HTRIdb; PMID 20610535]
4. TP53 (Cellular tumor antigen p53) induces transcription of ADGRB2 [DoRothEA-A, PAZAR, ReMap, RegNetwork, TRED, DoRothEA confidence A; PMID 21394211]
5. Binding partners, no direction known: GABPB1 [HPRD, SPIKE; PMID 16412436]; STARD13 [HPRD, InnateDB; PMID 14697242]

Intercellular roles and location: adhesion, cell surface, ecm, extracellular, intracellular, matrix adhesion, plasma membrane, plasma membrane transmembrane, receptor, secreted, transmembrane